Pathway figure: Role of nuclear factor erythroid 2-related factor 2/hemeoxygenase-1 (Nrf2/HO-1) signaling pathway in oxidative stress
Paper: Role of Edaravone as a Treatment Option for Patients with Amyotrophic Lateral Sclerosis. HaEun Cho, et al. Pharmaceuticals (Basel). 2021 Jan;14(1):29. PMC7823603, F3

Caption: Role of nuclear factor erythroid 2-related factor 2/hemeoxygenase-1 (Nrf2/HO-1) signaling pathway in oxidative stress. Under normal condition, Nrf2 is bound to Kelch-like ECH-associated protein-1 (Keap1), gets ubiquitinated through Keap1, and undergoes proteasomal degradation. Under oxidative stress conditions, when exposed to reactive oxygen species (ROS), Keap1 inactivates and Nrf2 phosphorylation occurs. Phosphorylated Nrf2 (p-Nrf2) moves to the nucleus, where it binds to the antioxidant response element (ARE). As a result, numerous genes are activated, such as transport molecules, antioxidants, and detoxifying enzymes. This leads to an upregulation of hemeoxygenase -1 (HO-1). Upregulated HO-1 leads to a reduction of oxidative stress. HO-1 is a crucial endogenous antioxidant and creates an essential defense system. HO-1, when activated by Nrf2, can metabolize Heme into its metabolites Fe2+, CO, and biliverdin. These metabolites along with HO-1 by scavenging superoxide, hydroxyl-free radicals, and singlet oxygen can prevent the oxidation of proteins and lipids anions and play an important part in anti-inflammation, antioxidation, and anti-apoptosis.
